Organism: Thermoanaerobacter sp. (strain X514)

Sub-pathway: glycine from L-serine
Step 1 of 1: Serine hydroxymethyltransferase, gene glyA (Teth514_1008), UniProt B0K631, EC 2.1.2.1
  (6R)-5,10-methylene-5,6,7,8-tetrahydrofolate + glycine + H2O = (6S)-5,6,7,8-tetrahydrofolate + L-serine [RHEA:15481]
  Cofactors: pyridoxal 5'-phosphate
  Location: Cytoplasm
  Function: Catalyzes the reversible interconversion of serine and glycine with tetrahydrofolate (THF) serving as the one-carbon carrier. This reaction serves as the major source of one-carbon groups required for the biosynthesis of purines, thymidylate, methionine, and other important biomolecules. Also exhibits THF-independent aldolase activity toward beta-hydroxyamino acids, producing glycine and aldehydes, via a retro-aldol mechanism.
  Evidence for the pathway: by sequence model

Pathway: glycine biosynthesis (amino-acid biosynthesis) in Thermoanaerobacter sp. (strain X514).
